Curated chemical-gene interactions, Comparative Toxicogenomics Database
Organism: organism not stated

Interactions in context:
- the compound inhibits the reaction [TNF protein results in increased activity of CASP8 protein] (PMID 10792026)
- the compound inhibits the reaction [TNF protein promotes the reaction [TNFRSF1A protein binds to TRADD protein]] (PMID 10792026)
- the compound inhibits the reaction [TNF protein results in increased abundance of Ceramides] (PMID 10792026)

Effects on cell and tissue processes:
- N-acetylsphingosine inhibits the reaction [the compound inhibits the reaction [TNF protein results in increased apoptotic DNA fragmentation]], in U937 Cells (PMID 10792026)
- the compound inhibits the reaction [TNF protein results in increased apoptotic DNA fragmentation], in U937 Cells (PMID 10792026)
- N-acetylsphingosine inhibits the reaction [the compound inhibits the reaction [TNF protein results in increased apoptotic process]], in U937 Cells (PMID 10792026)
- the compound inhibits the reaction [TNF protein results in increased apoptotic process], in U937 Cells (PMID 10792026)

Compound: tricyclodecane-9-yl-xanthogenate (MeSH C046498)
